MNXR102870: Phosphate transport via ABC system

Reaction: H(+) [side 1] + ADP [side 1] + 2 phosphate [side 1] = ATP [side 1] + phosphate [side 2] + H2O [side 1]
Mass and charge balanced. Transport between compartments.
EC numbers: 3.6.3.27 (Transferred entry: 7.3.2.1); 3.A.1.7.-; 7.3.2.1 (ABC-type phosphate transporter)

The same reaction in each source database:
- BiGG PIabc (Phosphate transport via ABC system): ADP C10H12N5O10P2 [cytosol] + H+ [cytosol] + 2 Phosphate [cytosol] = ATP C10H12N5O13P3 [cytosol] + H2O H2O [cytosol] + Phosphate [extracellular]
- BiGG PIuabcpp (Phosphate transport via ABC system (uptake, periplasm)): ADP C10H12N5O10P2 [cytosol] + H+ [cytosol] + 2 Phosphate [cytosol] = ATP C10H12N5O13P3 [cytosol] + H2O H2O [cytosol] + Phosphate [periplasm]
- MetaCyc ABC-27-RXN: ATP [inside] + phosphate [outside] + H2O [inside] => ADP [inside] + 2 phosphate [inside] + H+ [inside]
- ModelSEED rxn05145 (phosphate-transporting ATPase; 3.6.3.27-RXN.ce; ABC phosphate transporter; ABC-27-RXN.cp; ATP phosphohydrolase (phosphate-importing); Orthophosphate-ABC transport; RXNBWI-115520.ce; phosphate transport via ABC system; phosphate transport via ABC system (uptake); transport of phosphate (secondary antiport)): H2O [inside] + ATP [inside] + Phosphate [outside] = ADP [inside] + 2 Phosphate [inside] + H+ [inside]
- ModelSEED rxn09122 (ABC-27-RXN.cp; ABC phosphate transporter; ATP phosphohydrolase (phosphate-importing); Orthophosphate-ABC transport; RXNBWI-115520.ce; phosphate transport via ABC system; phosphate transport via ABC system (uptake); phosphate-transporting ATPase; transport of phosphate (secondary antiport)): H2O [inside] + ATP [inside] + Phosphate [outside] = ADP [inside] + 2 Phosphate [inside] + H+ [inside]
- VMH PIabc: Water [cytosol] + ATP [cytosol] + hydrogenphosphate [extracellular] => h [cytosol] + ADP [cytosol] + 2 hydrogenphosphate [cytosol]
- VMH PIabcpp: Water [cytosol] + ATP [cytosol] + hydrogenphosphate [periplasm] => h [cytosol] + ADP [cytosol] + 2 hydrogenphosphate [cytosol]
